A drug

## Properties
Formula: C22H29NO5. C4H4O4
Exact mass: 503.2155
Mol weight: 503.54

## Efficacy
Antispasmodic

## Targets
OPRM1
OPRK1

## Pathways of the targets
Neuroactive ligand-receptor interaction (hsa04080)

## Class
Analgesic
DG01587  Opioid receptor agonist/antagonist

The drug described above: Trimebutine maleate (JP19)
KEGG drug D01500
Also called: Cerekinon (TN)

## Classification
Anatomical Therapeutic Chemical (ATC) classification > A ALIMENTARY TRACT AND METABOLISM > A03 DRUGS FOR FUNCTIONAL GASTROINTESTINAL DISORDERS > A03A DRUGS FOR FUNCTIONAL GASTROINTESTINAL DISORDERS > A03AA Synthetic anticholinergics, esters with tertiary amino group > A03AA05 Trimebutine
Therapeutic category of drugs in Japan > 2  Agents affecting individual organs > 23  Digestive organ agents > 239  Miscellaneous > 2399  Others
Classification of Japanese OTC drugs > Agents for digestive organs > 20 Other drugs for digestive organs
Risk category of Japanese OTC drugs > Second-class OTC drugs > Inorganic and organic chemicals > Trimebutine
Drug groups > Analgesic > DG01587  Opioid receptor agonist/antagonist > DG00031  Trimebutine
Target-based classification of drugs > G Protein-coupled receptors > Rhodopsin family > Opioid > OPRM1
Target-based classification of drugs > G Protein-coupled receptors > Rhodopsin family > Opioid > OPRK1
Drugs listed in the Japanese Pharmacopoeia > Chemicals
Rx-to-OTC switch list in Japan [br08314.html]

## Comment
Therapeutic category: 2399
ATC code: A03AA05
Chemical structure group: DG00031
Product (DG00031): D01500<JP>

## Cross-references
CAS: 34140-59-5
PubChem: 7848563
ChEBI: 32261
LigandBox: D01500
J-GLOBAL: J290.591D
